Schematic model of molecular mechanisms underlying regulation of gene transcription and protein translation during mGluR-LTD in postsynaptic neurons of hippocampal CA3-CA1 synapses
Metabotropic Glutamate Receptor-Mediated Long-Term Depression: Molecular Mechanisms. Clare M. Gladding, et al. Pharmacol Rev. 2009 Dec;61(4):395-412. PMC2802426, F2

Schematic model of molecular mechanisms underlying regulation of gene transcription and protein translation during mGluR-LTD in postsynaptic neurons of hippocampal CA3-CA1 synapses. Group I mGluR stimulation can activate the epidermal growth factor receptor tyrosine kinase (RTK) via G-protein release, which activates the nonreceptor tyrosine kinase Src. Recruitment of the Shc-Grb2-Sos complex stimulates the small GTPase Ras, which leads to activation of ERK1/2 and JNK MAPK signaling cascades. ERK1/2 and p38 MAPK can also be stimulated by G-protein release via the small GTPase Rap1 through the mitogen-activated protein kinase kinases MKK3/6 and MEK1/2, respectively. Stimulation of ERK1/2, JNK, and p38 MAPK signaling cascades leads to activation of the transcription factors Elk-1, CREB, activator protein-1 (AP-1), ATF2, c-Jun, c-Rel, and NF-κB via the kinases RSK1 and mitogen and stress-activated protein kinase-1. p38 MAPK is also linked to activation of the AA cascade of which the 12(S)-HPETE metabolite may serve as a retrograde signaling molecule. In addition, ERK1/2 signaling can mediate formation of the translation initiation eIF4F complex necessary for initiating protein synthesis. mGluR-LTD involves activation of the PI3K-Akt-mTOR signaling pathway via interactions with Homer and PI3K enhancer-L (PIKE-L). This can facilitate regulation of protein synthesis by activating S6K, eEF2, the eIF4F complex, and the cyclin1-CD4 complex. Furthermore, mGluR activation leads to dissociation and activation of eEF2K, which phosphorylates eEF2. Activated eEF2 prevents global protein translation but facilitates up-regulation of Arc/Arg3.1 synthesis, which is involved in AMPAR endocytosis. Other proteins synthesized during mGluR-LTD include STEP, FMRP, and MAP1B, which may also regulate AMPAR synaptic trafficking.

Automatic matches of the figure's words to Homo sapiens gene names (unchecked): PSD, EEF2K, ARC, MAP1B, EEF2, SRC, MTOR, E2F1, CCND1, CDK4, EGF, GRB2, ELK1
